Carzenide (INN)
KEGG drug D09322
Also called: 4-(Aminosulfonyl)benzoic acid

Properties:
* Formula: C7H7NO4S
* Exact mass: 201.0096
* Mol weight: 201.20

Efficacy:
* Diuretic

Cross-references:
* CAS: 138-41-0
* PubChem: 96026002
* ChEBI: 177418
* PDB-CCD: 4SO[PDBj]
* LigandBox: D09322
